Pathway figure: Regulation of glucose-dependent insulin secretion in the Beta-cell
Paper: Epac: A New cAMP-Binding Protein in Support of Glucagon-Like Peptide-1 Receptor–Mediated Signal Transduction in the Pancreatic β-Cell. George G. Holz. Diabetes. ;53(1):5-13. PMC3012130, F1

Caption: Regulation of glucose-dependent insulin secretion in the β-cell. Illustrated are the “triggering” and “amplification” pathways by which glucose metabolism leads to insulin secretion (). Also illustrated are the multiple signal transduction pathways by which GLP-1 influences β-cell function. Uptake of glucose is mediated by the type 2 facilitative glucose transporter (Glut2), and aerobic glycolysis produces an increase of cytosolic [ATP]/[ADP] concentration ratio. This metabolic signal leads to the inhibition of KATP channels, thereby initiating membrane depolarization (ΔVm), activation of voltage-dependent Ca2+ channels (VDCCs), Ca2+ influx, and a stimulation of Ca2+-dependent exocytosis (triggering pathway). The opening of K+ channels (e.g., Ca2+-activated K+ channels; K-Ca) terminates Ca2+ influx by repolarizing the membrane. Metabolism of glucose also generates metabolic coupling factors that act directly at the secretory granules to facilitate their exocytosis (amplification pathway). The function of the triggering and amplification pathways is potentiated by GLP-1 via its effects on glucose-dependent ATP production (), KATP channels (), VDCCs (), intracellular Ca2+ stores (), voltage-dependent K+ channels (), and insulin granule transport or priming (,).
